CD47+ITGAV+ITGB3
Organism: Homo sapiens
Identifier: complex of P05106_P06756_Q08722

Regulation collected from pathway and interaction resources:
FCER2 (Low affinity immunoglobulin epsilon Fc receptor) acts on CD47+ITGAV+ITGB3 [ICELLNET; PMID 10037797]

Intercellular roles and location: adhesion, cell adhesion, cell surface, extracellular, intracellular, ligand, matrix adhesion, plasma membrane, plasma membrane transmembrane, receptor, transmembrane